APPL2 (adaptor protein, phosphotyrosine interaction, PH domain and leucine zipper containing 2)
Signalling relations curated in SPIKE. Organism: Homo sapiens.

- Interacts with: APBB1 (Y2H) [PMID 9461550]; APPL1 [PMID 15016378, 16189514]; SPON1 [PMID 14983046]; RAB22A (Y2H) [PMID 16189514]; APBB2 (IP) [PMID 8855266]; APBB3 (Y2H) [PMID 9461550]; APPL2 (IP) [PMID 16193067]; APPL2 (IP) [PMID 16193067]